Curated chemical-gene interactions, Comparative Toxicogenomics Database (part 89 of 110)
Organism: Homo sapiens

- [NOG protein co-treated with Phenylmercuric Acetate co-treated with the compound co-treated with 4-(5-benzo(1,3)dioxol-5-yl-4-pyridin-2-yl-1H-imidazol-2-yl)benzamide] results in increased expression of TTC5 mRNA (PMID 27188386)
- [NOG protein co-treated with Phenylmercuric Acetate co-treated with the compound co-treated with 4-(5-benzo(1,3)dioxol-5-yl-4-pyridin-2-yl-1H-imidazol-2-yl)benzamide] results in increased expression of TTC9 mRNA (PMID 27188386)
- [NOG protein co-treated with Phenylmercuric Acetate co-treated with the compound co-treated with 4-(5-benzo(1,3)dioxol-5-yl-4-pyridin-2-yl-1H-imidazol-2-yl)benzamide] results in increased expression of TTR mRNA (PMID 27188386)
- [NOG protein co-treated with Phenylmercuric Acetate co-treated with the compound co-treated with 4-(5-benzo(1,3)dioxol-5-yl-4-pyridin-2-yl-1H-imidazol-2-yl)benzamide] results in increased expression of TUBB2A mRNA (PMID 27188386)
- [NOG protein co-treated with Phenylmercuric Acetate co-treated with the compound co-treated with 4-(5-benzo(1,3)dioxol-5-yl-4-pyridin-2-yl-1H-imidazol-2-yl)benzamide] results in increased expression of TUBB6 mRNA (PMID 27188386)
- [NOG protein co-treated with Phenylmercuric Acetate co-treated with the compound co-treated with 4-(5-benzo(1,3)dioxol-5-yl-4-pyridin-2-yl-1H-imidazol-2-yl)benzamide] results in increased expression of TWIST1 mRNA (PMID 27188386)
- [NOG protein co-treated with Phenylmercuric Acetate co-treated with the compound co-treated with 4-(5-benzo(1,3)dioxol-5-yl-4-pyridin-2-yl-1H-imidazol-2-yl)benzamide] results in increased expression of TXN mRNA (PMID 27188386)
- [NOG protein co-treated with Phenylmercuric Acetate co-treated with the compound co-treated with 4-(5-benzo(1,3)dioxol-5-yl-4-pyridin-2-yl-1H-imidazol-2-yl)benzamide] results in increased expression of TXNRD1 mRNA (PMID 27188386)
- [NOG protein co-treated with Phenylmercuric Acetate co-treated with the compound co-treated with 4-(5-benzo(1,3)dioxol-5-yl-4-pyridin-2-yl-1H-imidazol-2-yl)benzamide] results in increased expression of UBE2Q2 mRNA (PMID 27188386)
- [NOG protein co-treated with Phenylmercuric Acetate co-treated with the compound co-treated with 4-(5-benzo(1,3)dioxol-5-yl-4-pyridin-2-yl-1H-imidazol-2-yl)benzamide] results in increased expression of UCHL1 mRNA (PMID 27188386)
- [NOG protein co-treated with Phenylmercuric Acetate co-treated with the compound co-treated with 4-(5-benzo(1,3)dioxol-5-yl-4-pyridin-2-yl-1H-imidazol-2-yl)benzamide] results in increased expression of UCHL3 mRNA (PMID 27188386)
- [NOG protein co-treated with Phenylmercuric Acetate co-treated with the compound co-treated with 4-(5-benzo(1,3)dioxol-5-yl-4-pyridin-2-yl-1H-imidazol-2-yl)benzamide] results in increased expression of UFD1 mRNA (PMID 27188386)
- [NOG protein co-treated with Phenylmercuric Acetate co-treated with the compound co-treated with 4-(5-benzo(1,3)dioxol-5-yl-4-pyridin-2-yl-1H-imidazol-2-yl)benzamide] results in increased expression of UFM1 mRNA (PMID 27188386)
- [NOG protein co-treated with Phenylmercuric Acetate co-treated with the compound co-treated with 4-(5-benzo(1,3)dioxol-5-yl-4-pyridin-2-yl-1H-imidazol-2-yl)benzamide] results in increased expression of UGCG mRNA (PMID 27188386)
- [NOG protein co-treated with Phenylmercuric Acetate co-treated with the compound co-treated with 4-(5-benzo(1,3)dioxol-5-yl-4-pyridin-2-yl-1H-imidazol-2-yl)benzamide] results in increased expression of UNC5C mRNA (PMID 27188386)
- [NOG protein co-treated with Phenylmercuric Acetate co-treated with the compound co-treated with 4-(5-benzo(1,3)dioxol-5-yl-4-pyridin-2-yl-1H-imidazol-2-yl)benzamide] results in increased expression of UNC93A mRNA (PMID 27188386)
- [NOG protein co-treated with Phenylmercuric Acetate co-treated with the compound co-treated with 4-(5-benzo(1,3)dioxol-5-yl-4-pyridin-2-yl-1H-imidazol-2-yl)benzamide] results in increased expression of UNKL mRNA (PMID 27188386)
- [NOG protein co-treated with Phenylmercuric Acetate co-treated with the compound co-treated with 4-(5-benzo(1,3)dioxol-5-yl-4-pyridin-2-yl-1H-imidazol-2-yl)benzamide] results in increased expression of USP15 mRNA (PMID 27188386)
- [NOG protein co-treated with Phenylmercuric Acetate co-treated with the compound co-treated with 4-(5-benzo(1,3)dioxol-5-yl-4-pyridin-2-yl-1H-imidazol-2-yl)benzamide] results in increased expression of USP25 mRNA (PMID 27188386)
- [NOG protein co-treated with Phenylmercuric Acetate co-treated with the compound co-treated with 4-(5-benzo(1,3)dioxol-5-yl-4-pyridin-2-yl-1H-imidazol-2-yl)benzamide] results in increased expression of USP28 mRNA (PMID 27188386)
- [NOG protein co-treated with Phenylmercuric Acetate co-treated with the compound co-treated with 4-(5-benzo(1,3)dioxol-5-yl-4-pyridin-2-yl-1H-imidazol-2-yl)benzamide] results in increased expression of USP43 mRNA (PMID 27188386)
- [NOG protein co-treated with Phenylmercuric Acetate co-treated with the compound co-treated with 4-(5-benzo(1,3)dioxol-5-yl-4-pyridin-2-yl-1H-imidazol-2-yl)benzamide] results in increased expression of UTP25 mRNA (PMID 27188386)
- [NOG protein co-treated with Phenylmercuric Acetate co-treated with the compound co-treated with 4-(5-benzo(1,3)dioxol-5-yl-4-pyridin-2-yl-1H-imidazol-2-yl)benzamide] results in increased expression of UTRN mRNA (PMID 27188386)
- [NOG protein co-treated with Phenylmercuric Acetate co-treated with the compound co-treated with 4-(5-benzo(1,3)dioxol-5-yl-4-pyridin-2-yl-1H-imidazol-2-yl)benzamide] results in increased expression of VAMP5 mRNA (PMID 27188386)
- [NOG protein co-treated with Phenylmercuric Acetate co-treated with the compound co-treated with 4-(5-benzo(1,3)dioxol-5-yl-4-pyridin-2-yl-1H-imidazol-2-yl)benzamide] results in increased expression of VAMP7 mRNA (PMID 27188386)
- [NOG protein co-treated with Phenylmercuric Acetate co-treated with the compound co-treated with 4-(5-benzo(1,3)dioxol-5-yl-4-pyridin-2-yl-1H-imidazol-2-yl)benzamide] results in increased expression of VAMP8 mRNA (PMID 27188386)
- [NOG protein co-treated with Phenylmercuric Acetate co-treated with the compound co-treated with 4-(5-benzo(1,3)dioxol-5-yl-4-pyridin-2-yl-1H-imidazol-2-yl)benzamide] results in increased expression of VANGL1 mRNA (PMID 27188386)
- [NOG protein co-treated with Phenylmercuric Acetate co-treated with the compound co-treated with 4-(5-benzo(1,3)dioxol-5-yl-4-pyridin-2-yl-1H-imidazol-2-yl)benzamide] results in increased expression of VAV3 mRNA (PMID 27188386)
- [NOG protein co-treated with Phenylmercuric Acetate co-treated with the compound co-treated with 4-(5-benzo(1,3)dioxol-5-yl-4-pyridin-2-yl-1H-imidazol-2-yl)benzamide] results in increased expression of VGLL1 mRNA (PMID 27188386)
- [NOG protein co-treated with Phenylmercuric Acetate co-treated with the compound co-treated with 4-(5-benzo(1,3)dioxol-5-yl-4-pyridin-2-yl-1H-imidazol-2-yl)benzamide] results in increased expression of VGLL3 mRNA (PMID 27188386)
- [NOG protein co-treated with Phenylmercuric Acetate co-treated with the compound co-treated with 4-(5-benzo(1,3)dioxol-5-yl-4-pyridin-2-yl-1H-imidazol-2-yl)benzamide] results in increased expression of VHRT mRNA (PMID 27188386)
- [NOG protein co-treated with Phenylmercuric Acetate co-treated with the compound co-treated with 4-(5-benzo(1,3)dioxol-5-yl-4-pyridin-2-yl-1H-imidazol-2-yl)benzamide] results in increased expression of VIM mRNA (PMID 27188386)
- [NOG protein co-treated with Phenylmercuric Acetate co-treated with the compound co-treated with 4-(5-benzo(1,3)dioxol-5-yl-4-pyridin-2-yl-1H-imidazol-2-yl)benzamide] results in increased expression of VLDLR mRNA (PMID 27188386)
- [NOG protein co-treated with Phenylmercuric Acetate co-treated with the compound co-treated with 4-(5-benzo(1,3)dioxol-5-yl-4-pyridin-2-yl-1H-imidazol-2-yl)benzamide] results in increased expression of VPS13C mRNA (PMID 27188386)
- [NOG protein co-treated with Phenylmercuric Acetate co-treated with the compound co-treated with 4-(5-benzo(1,3)dioxol-5-yl-4-pyridin-2-yl-1H-imidazol-2-yl)benzamide] results in increased expression of VPS53 mRNA (PMID 27188386)
- [NOG protein co-treated with Phenylmercuric Acetate co-treated with the compound co-treated with 4-(5-benzo(1,3)dioxol-5-yl-4-pyridin-2-yl-1H-imidazol-2-yl)benzamide] results in increased expression of VTCN1 mRNA (PMID 27188386)
- [NOG protein co-treated with Phenylmercuric Acetate co-treated with the compound co-treated with 4-(5-benzo(1,3)dioxol-5-yl-4-pyridin-2-yl-1H-imidazol-2-yl)benzamide] results in increased expression of VWCE mRNA (PMID 27188386)
- [NOG protein co-treated with Phenylmercuric Acetate co-treated with the compound co-treated with 4-(5-benzo(1,3)dioxol-5-yl-4-pyridin-2-yl-1H-imidazol-2-yl)benzamide] results in increased expression of WARS1 mRNA (PMID 27188386)
- [NOG protein co-treated with Phenylmercuric Acetate co-treated with the compound co-treated with 4-(5-benzo(1,3)dioxol-5-yl-4-pyridin-2-yl-1H-imidazol-2-yl)benzamide] results in increased expression of WDFY3 mRNA (PMID 27188386)
- [NOG protein co-treated with Phenylmercuric Acetate co-treated with the compound co-treated with 4-(5-benzo(1,3)dioxol-5-yl-4-pyridin-2-yl-1H-imidazol-2-yl)benzamide] results in increased expression of WDR1 mRNA (PMID 27188386)
- [NOG protein co-treated with Phenylmercuric Acetate co-treated with the compound co-treated with 4-(5-benzo(1,3)dioxol-5-yl-4-pyridin-2-yl-1H-imidazol-2-yl)benzamide] results in increased expression of WFDC21P mRNA (PMID 27188386)
- [NOG protein co-treated with Phenylmercuric Acetate co-treated with the compound co-treated with 4-(5-benzo(1,3)dioxol-5-yl-4-pyridin-2-yl-1H-imidazol-2-yl)benzamide] results in increased expression of WFDC2 mRNA (PMID 27188386)
- [NOG protein co-treated with Phenylmercuric Acetate co-treated with the compound co-treated with 4-(5-benzo(1,3)dioxol-5-yl-4-pyridin-2-yl-1H-imidazol-2-yl)benzamide] results in increased expression of WHAMM mRNA (PMID 27188386)
- [NOG protein co-treated with Phenylmercuric Acetate co-treated with the compound co-treated with 4-(5-benzo(1,3)dioxol-5-yl-4-pyridin-2-yl-1H-imidazol-2-yl)benzamide] results in increased expression of WLS mRNA (PMID 27188386)
- [NOG protein co-treated with Phenylmercuric Acetate co-treated with the compound co-treated with 4-(5-benzo(1,3)dioxol-5-yl-4-pyridin-2-yl-1H-imidazol-2-yl)benzamide] results in increased expression of WNT2B mRNA (PMID 27188386)
- [NOG protein co-treated with Phenylmercuric Acetate co-treated with the compound co-treated with 4-(5-benzo(1,3)dioxol-5-yl-4-pyridin-2-yl-1H-imidazol-2-yl)benzamide] results in increased expression of WNT3 mRNA (PMID 27188386)
- [NOG protein co-treated with Phenylmercuric Acetate co-treated with the compound co-treated with 4-(5-benzo(1,3)dioxol-5-yl-4-pyridin-2-yl-1H-imidazol-2-yl)benzamide] results in increased expression of WNT4 mRNA (PMID 27188386)
- [NOG protein co-treated with Phenylmercuric Acetate co-treated with the compound co-treated with 4-(5-benzo(1,3)dioxol-5-yl-4-pyridin-2-yl-1H-imidazol-2-yl)benzamide] results in increased expression of WNT5A mRNA (PMID 27188386)
- [NOG protein co-treated with Phenylmercuric Acetate co-treated with the compound co-treated with 4-(5-benzo(1,3)dioxol-5-yl-4-pyridin-2-yl-1H-imidazol-2-yl)benzamide] results in increased expression of WNT6 mRNA (PMID 27188386)
- [NOG protein co-treated with Phenylmercuric Acetate co-treated with the compound co-treated with 4-(5-benzo(1,3)dioxol-5-yl-4-pyridin-2-yl-1H-imidazol-2-yl)benzamide] results in increased expression of WWC1 mRNA (PMID 27188386)
- [NOG protein co-treated with Phenylmercuric Acetate co-treated with the compound co-treated with 4-(5-benzo(1,3)dioxol-5-yl-4-pyridin-2-yl-1H-imidazol-2-yl)benzamide] results in increased expression of WWTR1 mRNA (PMID 27188386)
- [NOG protein co-treated with Phenylmercuric Acetate co-treated with the compound co-treated with 4-(5-benzo(1,3)dioxol-5-yl-4-pyridin-2-yl-1H-imidazol-2-yl)benzamide] results in increased expression of XIST mRNA (PMID 27188386)
- [NOG protein co-treated with Phenylmercuric Acetate co-treated with the compound co-treated with 4-(5-benzo(1,3)dioxol-5-yl-4-pyridin-2-yl-1H-imidazol-2-yl)benzamide] results in increased expression of XKR4 mRNA (PMID 27188386)
- [NOG protein co-treated with Phenylmercuric Acetate co-treated with the compound co-treated with 4-(5-benzo(1,3)dioxol-5-yl-4-pyridin-2-yl-1H-imidazol-2-yl)benzamide] results in increased expression of YAP1 mRNA (PMID 27188386)
- [NOG protein co-treated with Phenylmercuric Acetate co-treated with the compound co-treated with 4-(5-benzo(1,3)dioxol-5-yl-4-pyridin-2-yl-1H-imidazol-2-yl)benzamide] results in increased expression of YARS1 mRNA (PMID 27188386)
- [NOG protein co-treated with Phenylmercuric Acetate co-treated with the compound co-treated with 4-(5-benzo(1,3)dioxol-5-yl-4-pyridin-2-yl-1H-imidazol-2-yl)benzamide] results in increased expression of YBX3 mRNA (PMID 27188386)
- [NOG protein co-treated with Phenylmercuric Acetate co-treated with the compound co-treated with 4-(5-benzo(1,3)dioxol-5-yl-4-pyridin-2-yl-1H-imidazol-2-yl)benzamide] results in increased expression of YKT6 mRNA (PMID 27188386)
- [NOG protein co-treated with Phenylmercuric Acetate co-treated with the compound co-treated with 4-(5-benzo(1,3)dioxol-5-yl-4-pyridin-2-yl-1H-imidazol-2-yl)benzamide] results in increased expression of ZBTB1 mRNA (PMID 27188386)
- [NOG protein co-treated with Phenylmercuric Acetate co-treated with the compound co-treated with 4-(5-benzo(1,3)dioxol-5-yl-4-pyridin-2-yl-1H-imidazol-2-yl)benzamide] results in increased expression of ZBTB44 mRNA (PMID 27188386)
- [NOG protein co-treated with Phenylmercuric Acetate co-treated with the compound co-treated with 4-(5-benzo(1,3)dioxol-5-yl-4-pyridin-2-yl-1H-imidazol-2-yl)benzamide] results in increased expression of ZDHHC13 mRNA (PMID 27188386)
- [NOG protein co-treated with Phenylmercuric Acetate co-treated with the compound co-treated with 4-(5-benzo(1,3)dioxol-5-yl-4-pyridin-2-yl-1H-imidazol-2-yl)benzamide] results in increased expression of ZFHX3 mRNA (PMID 27188386)
- [NOG protein co-treated with Phenylmercuric Acetate co-treated with the compound co-treated with 4-(5-benzo(1,3)dioxol-5-yl-4-pyridin-2-yl-1H-imidazol-2-yl)benzamide] results in increased expression of ZFHX4-AS1 mRNA (PMID 27188386)
- [NOG protein co-treated with Phenylmercuric Acetate co-treated with the compound co-treated with 4-(5-benzo(1,3)dioxol-5-yl-4-pyridin-2-yl-1H-imidazol-2-yl)benzamide] results in increased expression of ZFP36 mRNA (PMID 27188386)
- [NOG protein co-treated with Phenylmercuric Acetate co-treated with the compound co-treated with 4-(5-benzo(1,3)dioxol-5-yl-4-pyridin-2-yl-1H-imidazol-2-yl)benzamide] results in increased expression of ZFPM2 mRNA (PMID 27188386)
- [NOG protein co-treated with Phenylmercuric Acetate co-treated with the compound co-treated with 4-(5-benzo(1,3)dioxol-5-yl-4-pyridin-2-yl-1H-imidazol-2-yl)benzamide] results in increased expression of ZIC3 mRNA (PMID 27188386)
- [NOG protein co-treated with Phenylmercuric Acetate co-treated with the compound co-treated with 4-(5-benzo(1,3)dioxol-5-yl-4-pyridin-2-yl-1H-imidazol-2-yl)benzamide] results in increased expression of ZMAT3 mRNA (PMID 27188386)
- [NOG protein co-treated with Phenylmercuric Acetate co-treated with the compound co-treated with 4-(5-benzo(1,3)dioxol-5-yl-4-pyridin-2-yl-1H-imidazol-2-yl)benzamide] results in increased expression of ZNF488 mRNA (PMID 27188386)
- [NOG protein co-treated with Phenylmercuric Acetate co-treated with the compound co-treated with 4-(5-benzo(1,3)dioxol-5-yl-4-pyridin-2-yl-1H-imidazol-2-yl)benzamide] results in increased expression of ZNF547 mRNA (PMID 27188386)
- [NOG protein co-treated with Phenylmercuric Acetate co-treated with the compound co-treated with 4-(5-benzo(1,3)dioxol-5-yl-4-pyridin-2-yl-1H-imidazol-2-yl)benzamide] results in increased expression of ZNF561 mRNA (PMID 27188386)
- [NOG protein co-treated with Phenylmercuric Acetate co-treated with the compound co-treated with 4-(5-benzo(1,3)dioxol-5-yl-4-pyridin-2-yl-1H-imidazol-2-yl)benzamide] results in increased expression of ZNF600 mRNA (PMID 27188386)
- [NOG protein co-treated with Phenylmercuric Acetate co-treated with the compound co-treated with 4-(5-benzo(1,3)dioxol-5-yl-4-pyridin-2-yl-1H-imidazol-2-yl)benzamide] results in increased expression of ZNF703 mRNA (PMID 27188386)
- [NOG protein co-treated with Phenylmercuric Acetate co-treated with the compound co-treated with 4-(5-benzo(1,3)dioxol-5-yl-4-pyridin-2-yl-1H-imidazol-2-yl)benzamide] results in increased expression of ZNF750 mRNA (PMID 27188386)
- [NOG protein co-treated with Phenylmercuric Acetate co-treated with the compound co-treated with 4-(5-benzo(1,3)dioxol-5-yl-4-pyridin-2-yl-1H-imidazol-2-yl)benzamide] results in increased expression of ZNF83 mRNA (PMID 27188386)
- [NOG protein co-treated with Phenylmercuric Acetate co-treated with the compound co-treated with 4-(5-benzo(1,3)dioxol-5-yl-4-pyridin-2-yl-1H-imidazol-2-yl)benzamide] results in increased expression of ZNRF3 mRNA (PMID 27188386)
- [NOG protein co-treated with Thimerosal co-treated with the compound co-treated with 4-(5-benzo(1,3)dioxol-5-yl-4-pyridin-2-yl-1H-imidazol-2-yl)benzamide] results in decreased expression of PITPNM2 mRNA (PMID 27188386)
- [NOG protein co-treated with Thimerosal co-treated with the compound co-treated with 4-(5-benzo(1,3)dioxol-5-yl-4-pyridin-2-yl-1H-imidazol-2-yl)benzamide] results in decreased expression of SEPSECS mRNA (PMID 27188386)
- [NOG protein co-treated with Thimerosal co-treated with the compound co-treated with 4-(5-benzo(1,3)dioxol-5-yl-4-pyridin-2-yl-1H-imidazol-2-yl)benzamide] results in decreased expression of SLCO4A1-AS1 mRNA (PMID 27188386)
- [NOG protein co-treated with Thimerosal co-treated with the compound co-treated with 4-(5-benzo(1,3)dioxol-5-yl-4-pyridin-2-yl-1H-imidazol-2-yl)benzamide] results in decreased expression of SNCAIP mRNA (PMID 27188386)
- [NOG protein co-treated with Thimerosal co-treated with the compound co-treated with 4-(5-benzo(1,3)dioxol-5-yl-4-pyridin-2-yl-1H-imidazol-2-yl)benzamide] results in decreased expression of TMC5 mRNA (PMID 27188386)
- [NOG protein co-treated with Thimerosal co-treated with the compound co-treated with 4-(5-benzo(1,3)dioxol-5-yl-4-pyridin-2-yl-1H-imidazol-2-yl)benzamide] results in increased expression of OTULINL mRNA (PMID 27188386)
- [NOG protein co-treated with Thimerosal co-treated with the compound co-treated with 4-(5-benzo(1,3)dioxol-5-yl-4-pyridin-2-yl-1H-imidazol-2-yl)benzamide] results in increased expression of PIAS2 mRNA (PMID 27188386)
- [NOG protein co-treated with Thimerosal co-treated with the compound co-treated with 4-(5-benzo(1,3)dioxol-5-yl-4-pyridin-2-yl-1H-imidazol-2-yl)benzamide] results in increased expression of PLEKHF2 mRNA (PMID 27188386)
- [NOG protein co-treated with Thimerosal co-treated with the compound co-treated with 4-(5-benzo(1,3)dioxol-5-yl-4-pyridin-2-yl-1H-imidazol-2-yl)benzamide] results in increased expression of POP1 mRNA (PMID 27188386)
- [NOG protein co-treated with Thimerosal co-treated with the compound co-treated with 4-(5-benzo(1,3)dioxol-5-yl-4-pyridin-2-yl-1H-imidazol-2-yl)benzamide] results in increased expression of SAPCD2 mRNA (PMID 27188386)
- [NOG protein co-treated with Thimerosal co-treated with the compound co-treated with 4-(5-benzo(1,3)dioxol-5-yl-4-pyridin-2-yl-1H-imidazol-2-yl)benzamide] results in increased expression of SLC25A21 mRNA (PMID 27188386)
- [NOG protein co-treated with Thimerosal co-treated with the compound co-treated with 4-(5-benzo(1,3)dioxol-5-yl-4-pyridin-2-yl-1H-imidazol-2-yl)benzamide] results in increased expression of SLC30A5 mRNA (PMID 27188386)
- [NOG protein co-treated with Thimerosal co-treated with the compound co-treated with 4-(5-benzo(1,3)dioxol-5-yl-4-pyridin-2-yl-1H-imidazol-2-yl)benzamide] results in increased expression of TTC39C mRNA (PMID 27188386)
- [NOG protein co-treated with trichostatin A co-treated with the compound co-treated with 4-(5-benzo(1,3)dioxol-5-yl-4-pyridin-2-yl-1H-imidazol-2-yl)benzamide] affects the expression of SCAF4 mRNA (PMID 27188386)
- [NOG protein co-treated with trichostatin A co-treated with the compound co-treated with 4-(5-benzo(1,3)dioxol-5-yl-4-pyridin-2-yl-1H-imidazol-2-yl)benzamide] affects the expression of SLAIN2 mRNA (PMID 27188386)
- [NOG protein co-treated with trichostatin A co-treated with the compound co-treated with 4-(5-benzo(1,3)dioxol-5-yl-4-pyridin-2-yl-1H-imidazol-2-yl)benzamide] results in decreased expression of NOVA1 mRNA (PMID 27188386)
- [NOG protein co-treated with trichostatin A co-treated with the compound co-treated with 4-(5-benzo(1,3)dioxol-5-yl-4-pyridin-2-yl-1H-imidazol-2-yl)benzamide] results in decreased expression of NPY2R mRNA (PMID 27188386)
- [NOG protein co-treated with trichostatin A co-treated with the compound co-treated with 4-(5-benzo(1,3)dioxol-5-yl-4-pyridin-2-yl-1H-imidazol-2-yl)benzamide] results in decreased expression of NR1D2 mRNA (PMID 27188386)
- [NOG protein co-treated with trichostatin A co-treated with the compound co-treated with 4-(5-benzo(1,3)dioxol-5-yl-4-pyridin-2-yl-1H-imidazol-2-yl)benzamide] results in decreased expression of NR2C1 mRNA (PMID 27188386)
- [NOG protein co-treated with trichostatin A co-treated with the compound co-treated with 4-(5-benzo(1,3)dioxol-5-yl-4-pyridin-2-yl-1H-imidazol-2-yl)benzamide] results in decreased expression of NR2C2 mRNA (PMID 27188386)
- [NOG protein co-treated with trichostatin A co-treated with the compound co-treated with 4-(5-benzo(1,3)dioxol-5-yl-4-pyridin-2-yl-1H-imidazol-2-yl)benzamide] results in decreased expression of NR2E1 mRNA (PMID 27188386)
- [NOG protein co-treated with trichostatin A co-treated with the compound co-treated with 4-(5-benzo(1,3)dioxol-5-yl-4-pyridin-2-yl-1H-imidazol-2-yl)benzamide] results in decreased expression of NR2F1-AS1 mRNA (PMID 27188386)
- [NOG protein co-treated with trichostatin A co-treated with the compound co-treated with 4-(5-benzo(1,3)dioxol-5-yl-4-pyridin-2-yl-1H-imidazol-2-yl)benzamide] results in decreased expression of NR2F2 mRNA (PMID 27188386)
- [NOG protein co-treated with trichostatin A co-treated with the compound co-treated with 4-(5-benzo(1,3)dioxol-5-yl-4-pyridin-2-yl-1H-imidazol-2-yl)benzamide] results in decreased expression of NRG1 mRNA (PMID 27188386)
- [NOG protein co-treated with trichostatin A co-treated with the compound co-treated with 4-(5-benzo(1,3)dioxol-5-yl-4-pyridin-2-yl-1H-imidazol-2-yl)benzamide] results in decreased expression of NRIP3 mRNA (PMID 27188386)
- [NOG protein co-treated with trichostatin A co-treated with the compound co-treated with 4-(5-benzo(1,3)dioxol-5-yl-4-pyridin-2-yl-1H-imidazol-2-yl)benzamide] results in decreased expression of NRTN mRNA (PMID 27188386)
- [NOG protein co-treated with trichostatin A co-treated with the compound co-treated with 4-(5-benzo(1,3)dioxol-5-yl-4-pyridin-2-yl-1H-imidazol-2-yl)benzamide] results in decreased expression of NRXN2 mRNA (PMID 27188386)
- [NOG protein co-treated with trichostatin A co-treated with the compound co-treated with 4-(5-benzo(1,3)dioxol-5-yl-4-pyridin-2-yl-1H-imidazol-2-yl)benzamide] results in decreased expression of NSD2 mRNA (PMID 27188386)
- [NOG protein co-treated with trichostatin A co-treated with the compound co-treated with 4-(5-benzo(1,3)dioxol-5-yl-4-pyridin-2-yl-1H-imidazol-2-yl)benzamide] results in decreased expression of NSUN7 mRNA (PMID 27188386)
- [NOG protein co-treated with trichostatin A co-treated with the compound co-treated with 4-(5-benzo(1,3)dioxol-5-yl-4-pyridin-2-yl-1H-imidazol-2-yl)benzamide] results in decreased expression of NT5DC1 mRNA (PMID 27188386)
- [NOG protein co-treated with trichostatin A co-treated with the compound co-treated with 4-(5-benzo(1,3)dioxol-5-yl-4-pyridin-2-yl-1H-imidazol-2-yl)benzamide] results in decreased expression of NTN4 mRNA (PMID 27188386)
- [NOG protein co-treated with trichostatin A co-treated with the compound co-treated with 4-(5-benzo(1,3)dioxol-5-yl-4-pyridin-2-yl-1H-imidazol-2-yl)benzamide] results in decreased expression of NUCB2 mRNA (PMID 27188386)
- [NOG protein co-treated with trichostatin A co-treated with the compound co-treated with 4-(5-benzo(1,3)dioxol-5-yl-4-pyridin-2-yl-1H-imidazol-2-yl)benzamide] results in decreased expression of NUDCD1 mRNA (PMID 27188386)
- [NOG protein co-treated with trichostatin A co-treated with the compound co-treated with 4-(5-benzo(1,3)dioxol-5-yl-4-pyridin-2-yl-1H-imidazol-2-yl)benzamide] results in decreased expression of NUDT12 mRNA (PMID 27188386)
- [NOG protein co-treated with trichostatin A co-treated with the compound co-treated with 4-(5-benzo(1,3)dioxol-5-yl-4-pyridin-2-yl-1H-imidazol-2-yl)benzamide] results in decreased expression of NUDT21 mRNA (PMID 27188386)
- [NOG protein co-treated with trichostatin A co-treated with the compound co-treated with 4-(5-benzo(1,3)dioxol-5-yl-4-pyridin-2-yl-1H-imidazol-2-yl)benzamide] results in decreased expression of NUDT5 mRNA (PMID 27188386)
- [NOG protein co-treated with trichostatin A co-treated with the compound co-treated with 4-(5-benzo(1,3)dioxol-5-yl-4-pyridin-2-yl-1H-imidazol-2-yl)benzamide] results in decreased expression of NUDT7 mRNA (PMID 27188386)
- [NOG protein co-treated with trichostatin A co-treated with the compound co-treated with 4-(5-benzo(1,3)dioxol-5-yl-4-pyridin-2-yl-1H-imidazol-2-yl)benzamide] results in decreased expression of NUP210 mRNA (PMID 27188386)
- [NOG protein co-treated with trichostatin A co-treated with the compound co-treated with 4-(5-benzo(1,3)dioxol-5-yl-4-pyridin-2-yl-1H-imidazol-2-yl)benzamide] results in decreased expression of NUP58 mRNA (PMID 27188386)
- [NOG protein co-treated with trichostatin A co-treated with the compound co-treated with 4-(5-benzo(1,3)dioxol-5-yl-4-pyridin-2-yl-1H-imidazol-2-yl)benzamide] results in decreased expression of NXPE3 mRNA (PMID 27188386)
- [NOG protein co-treated with trichostatin A co-treated with the compound co-treated with 4-(5-benzo(1,3)dioxol-5-yl-4-pyridin-2-yl-1H-imidazol-2-yl)benzamide] results in decreased expression of NXT2 mRNA (PMID 27188386)
- [NOG protein co-treated with trichostatin A co-treated with the compound co-treated with 4-(5-benzo(1,3)dioxol-5-yl-4-pyridin-2-yl-1H-imidazol-2-yl)benzamide] results in decreased expression of OLA1 mRNA (PMID 27188386)
- [NOG protein co-treated with trichostatin A co-treated with the compound co-treated with 4-(5-benzo(1,3)dioxol-5-yl-4-pyridin-2-yl-1H-imidazol-2-yl)benzamide] results in decreased expression of OPRK1 mRNA (PMID 27188386)
- [NOG protein co-treated with trichostatin A co-treated with the compound co-treated with 4-(5-benzo(1,3)dioxol-5-yl-4-pyridin-2-yl-1H-imidazol-2-yl)benzamide] results in decreased expression of ORAI2 mRNA (PMID 27188386)
- [NOG protein co-treated with trichostatin A co-treated with the compound co-treated with 4-(5-benzo(1,3)dioxol-5-yl-4-pyridin-2-yl-1H-imidazol-2-yl)benzamide] results in decreased expression of OSBPL2 mRNA (PMID 27188386)
- [NOG protein co-treated with trichostatin A co-treated with the compound co-treated with 4-(5-benzo(1,3)dioxol-5-yl-4-pyridin-2-yl-1H-imidazol-2-yl)benzamide] results in decreased expression of OSBPL6 mRNA (PMID 27188386)
- [NOG protein co-treated with trichostatin A co-treated with the compound co-treated with 4-(5-benzo(1,3)dioxol-5-yl-4-pyridin-2-yl-1H-imidazol-2-yl)benzamide] results in decreased expression of OTUD4 mRNA (PMID 27188386)
- [NOG protein co-treated with trichostatin A co-treated with the compound co-treated with 4-(5-benzo(1,3)dioxol-5-yl-4-pyridin-2-yl-1H-imidazol-2-yl)benzamide] results in decreased expression of OTX2 mRNA (PMID 27188386)
- [NOG protein co-treated with trichostatin A co-treated with the compound co-treated with 4-(5-benzo(1,3)dioxol-5-yl-4-pyridin-2-yl-1H-imidazol-2-yl)benzamide] results in decreased expression of PAFAH1B1 mRNA (PMID 27188386)
- [NOG protein co-treated with trichostatin A co-treated with the compound co-treated with 4-(5-benzo(1,3)dioxol-5-yl-4-pyridin-2-yl-1H-imidazol-2-yl)benzamide] results in decreased expression of PAIP1 mRNA (PMID 27188386)
- [NOG protein co-treated with trichostatin A co-treated with the compound co-treated with 4-(5-benzo(1,3)dioxol-5-yl-4-pyridin-2-yl-1H-imidazol-2-yl)benzamide] results in decreased expression of PAK3 mRNA (PMID 27188386)
- [NOG protein co-treated with trichostatin A co-treated with the compound co-treated with 4-(5-benzo(1,3)dioxol-5-yl-4-pyridin-2-yl-1H-imidazol-2-yl)benzamide] results in decreased expression of PALLD mRNA (PMID 27188386)
- [NOG protein co-treated with trichostatin A co-treated with the compound co-treated with 4-(5-benzo(1,3)dioxol-5-yl-4-pyridin-2-yl-1H-imidazol-2-yl)benzamide] results in decreased expression of PALS1 mRNA (PMID 27188386)
- [NOG protein co-treated with trichostatin A co-treated with the compound co-treated with 4-(5-benzo(1,3)dioxol-5-yl-4-pyridin-2-yl-1H-imidazol-2-yl)benzamide] results in decreased expression of PAMR1 mRNA (PMID 27188386)
- [NOG protein co-treated with trichostatin A co-treated with the compound co-treated with 4-(5-benzo(1,3)dioxol-5-yl-4-pyridin-2-yl-1H-imidazol-2-yl)benzamide] results in decreased expression of PAN3-AS1 mRNA (PMID 27188386)
- [NOG protein co-treated with trichostatin A co-treated with the compound co-treated with 4-(5-benzo(1,3)dioxol-5-yl-4-pyridin-2-yl-1H-imidazol-2-yl)benzamide] results in decreased expression of PAPLN mRNA (PMID 27188386)
- [NOG protein co-treated with trichostatin A co-treated with the compound co-treated with 4-(5-benzo(1,3)dioxol-5-yl-4-pyridin-2-yl-1H-imidazol-2-yl)benzamide] results in decreased expression of PAPOLA mRNA (PMID 27188386)
- [NOG protein co-treated with trichostatin A co-treated with the compound co-treated with 4-(5-benzo(1,3)dioxol-5-yl-4-pyridin-2-yl-1H-imidazol-2-yl)benzamide] results in decreased expression of PAPSS2 mRNA (PMID 27188386)

Compound: dorsomorphin (MeSH C516138)
